The CD20 Ca2+ Channel (CD20) Family (TC 1.A.37)
===============================================

Transporter Classification Database family. Class 1: Channels/Pores; subclass 1.A: α-Type Channels. 19 transport systems.

1.A.37.1.1  The CD20 (Cluster of differentiation-20) protein (297 aas and 4 TMSs) is a putative cation channel (B-lymphocyte CD20 antigen) or an indirect regulator of calcium release. The 3-d structure has been determined (Rougé et al. 2020). It is targeted by monoclonal antibodies for the treatment of malignancies and autoimmune disorders. Rituximab (RTX) activates complement to kill B cells. Rougé et al. 2020 obtained a structure of CD20 in complex with RTX, revealing a compact double-barrel dimer bound by two RTX antigen-binding fragments (Fabs), each of which engages a composite epitope. RTX cross-links CD20 into circular assemblies which leads to a structural model for complement recruitment. Transport of Cd2+ and its complexes (mainly Cd2+ bound to glutathione) occurs by the ABC transporters ABCB1 (P-glycoprotein, MDR1), ABCB6, ABCC1 (multidrug resistance related protein 1, MRP1), ABCC7 (cystic fibrosis transmembrane regulator, CFTR), and ABCG2 (breast cancer related protein, BCRP). Potential detoxification strategies underlying ABC transporter-mediated efflux of Cd2+ and Cd2+ complexes are discussed (Thévenod and Lee 2024).
  Example: CD20 of Homo sapiens [Animals]
  Substrates: calcium(2+), cation
  Protein: MS4A1 (P11836) - B-lymphocyte antigen CD20 - Homo sapiens (Human) - 4 TMS - Membrane / Multi-pass membrane protein
  Structures: 1S8B, 2OSL, 3BKY, 3PP4, 6VJA, 6Y90, 6Y92, 6Y97, 6Y9A
  OMIM: 112210
  PMIDs: 3260267, 2448768, 2456210, 2466899, 16554811, 15489334, 16785532, 19367720

1.A.37.1.2  
  Protein: MS4A10 (Q96PG2) - Membrane-spanning 4-domains subfamily A member 10 - Homo sapiens (Human) - 3 TMS - Membrane / Multi-pass membrane protein

1.A.37.1.5  Uncharacterized protein of 247 aas and 4 TMSs in a 3 + 1 TMS arrangement.
  Example: UP of Xiphophorus couchianus (Monterrey platyfish)

1.A.37.2.1  Membrane-spanning 4 TMS subfamily A member 10 (MS4A superfamily), HTm4
  Example: HTm4 of Homo sapiens (Q96PG2) [Animals]
  Protein: TMEM212 (A6NML5) - Transmembrane protein 212 - Homo sapiens (Human) - 5 TMS - Membrane / Multi-pass membrane protein
  PMIDs: 14702039, 16554811, 15489334, 11486273
  Pfam: PF04103

1.A.37.3.1  4 TMS testes development-related NYD-SP21 protein
  Example: NYD-SP21 of Homo sapiens (Q96JA4) [Animals]
  Protein: MS4A14 (Q96JA4) - Membrane-spanning 4-domains subfamily A member 14 - Homo sapiens (Human) - 4 TMS - Membrane / Multi-pass membrane protein
  PMIDs: 16554811, 15489334, 17974005
  Pfam: PF04103

1.A.37.3.2  MS4A2 of 244 aas and 4 TMSs. High affinity receptor that binds to the Fc region of immunoglobulins epsilon. Aggregation of Fc epsilon receptor (FCERI) by multivalent antigens is required for the full mast cell response, including the release of preformed mediators (such as histamine) by degranulation and de novo production of lipid mediators and cytokines (Penhallow et al. 1995). Also mediates the secretion of important lymphokines. Binding of allergen to receptor-bound IgE leads to cell activation and the release of mediators responsible for the manifestations of allergy.
  Example: MS412 of Homo sapiens
  Substrates: signalling molecule
  Protein: MS4A2 (Q01362) - High affinity immunoglobulin epsilon receptor subunit beta - Homo sapiens (Human) - 4 TMS - Membrane / Multi-pass membrane protein

1.A.37.3.3  Uncharacterized membrane-spanning 4-domain subfamily A member 4A-like protein of 261 aas and 4 or 5 TMSs in a 3 or 4 + 1 TMS arrangement.
  Example: UP of Cyprinus carpio
  Protein: XP_018964003.1 - PREDICTED: membrane-spanning 4-domains subfamily A member 4A-like - Cyprinus carpio - 5 TMS

1.A.37.4.1  Fam189A1 or CD20 family with 539 aas and 4 TMSs.
  Example: CD20 family protein of Homo sapiens
  Substrates: calcium(2+)
  Protein: ENTREP2 (O60320) - Protein ENTREP2 - Homo sapiens (Human) - 4 TMS - Membrane / Multi-pass membrane protein

1.A.37.4.2  Uncharacterized protein of 1323 aas and 4 TMSs in a 3 + 1 TMS arrangement at the N-terminus of this protein followed by a long hydrophilic region of ~1000 aas. The hydrophobic region of this protein shows significan sequence similarity with members of family TC# 9.B.200.
  Example: UP of Actinia tenebrosa (Australian red waratah sea anemone)
  Protein: XP_031566461.1 - uncharacterized protein LOC116301527 - Actinia tenebrosa - 3 TMS

1.A.37.4.3  
  Protein: SSPN (E1BKV5) - Uncharacterized protein - Bos taurus (Bovine) - 4 TMS

1.A.37.4.4  
  Protein: J9P7D8 - Uncharacterized protein - Canis lupus familiaris (Dog) - 4 TMS

1.A.37.5.1  Sarcospan, SSPN, of 242 aas and 4 TMSs. Part of the smooth muscle sarcoglycan-sarcospan complex which in involved in idiopathic cardiomyopathy associated with myocardial ischemia (Cohn et al. 2001). Regulated by astroglial connexin 30 channels (TC# 1.A.24.1.7; Boulay et al. 2015). Analysis of sarcospan overexpression in mdx skeletal muscle reveals compensatory remodeling of cytoskeleton-matrix interactions that promote mechanotransduction pathways (McCourt et al. 2023).
  Example: Sarcospan of Bos taurus
  Substrates: calcium(2+)

1.A.37.6.1  TMem196 of 185 aas and 4 TMSs, Acts as a tumor suppressor (Liu et al. 2015).
  Example: TMem196 protein of Canis lupus familiaris (Dog) (Canis familiaris)

1.A.37.7.1  Transmembrane protein 212, TMEM212, of 194 aas and 4 or 5 TMSs (Brown et al. 2012).
  Example: TMEM212 of Homo sapiens

1.A.37.8.1  TMEM176B cation channel of 270 aas and 4 TMSs in a 3 + 1 TMS arrangement. It is upregulated in Meniere's disease (Sun et al. 2018). Phylogenetic analyses of the MS4A and TMEM176 gene families have been reported (Zuccolo et al. 2010). Pharmacologic de-repression of the inflammasome by targeting TMEM176B may enhance the therapeutic efficacy of immune checkpoint blockers (Segovia et al. 2019). Inflammasome activation may reinforce anti-tumor immunity by boosting CD8(+) T cell priming as well as by enhancing T helper type 17 (Th17) responses. Modulation of TMEM176B provides one such mechanism, and this protein provides a potential target to unleash inflammasome activation, leading to reinforced anti-tumor immunity and improved efficacy of immune checkpoint blockers (Segovia et al. 2020). TMEM176B regulates AKT/mTOR signaling and tumor growth in triple-negative breast cancer (Kang et al. 2021). A subpopulation of CD146(+) macrophages enhances antitumor immunity by activating the NLRP3 inflammasome, and this involves TMEM176B.
  Example: TMEM176B of Homo sapiens
  Protein: TMEM176B (Q3YBM2) - Transmembrane protein 176B - Homo sapiens (Human) - 4 TMS - Nucleus membrane / Multi-pass membrane protein

1.A.37.8.2  TMEM176A of 235 aas and 4 to 6 TMSs in a 3 or 4 TMS cluster followed by a 1 or 2 TMS cluster. Epigenetic silencing of TMEM176A activates ERK signaling in human hepatocellular carcinoma due to promoter methylation (Li et al. 2018).
  Example: TMEM176A of Homo sapiens
  Protein: TMEM176A (Q96HP8) - Transmembrane protein 176A - Homo sapiens (Human) - 4 TMS - Membrane / Multi-pass membrane protein

1.A.37.8.3  Uncharacterized protein of 244 aas and 5 TMSs in a 4 + 1 TMS arrangement.
  Example: UP of Carassius auratus
  Protein: XP_026139054.1 - uncharacterized protein LOC113115714 - Carassius auratus - 5 TMS

1.A.37.8.4  Uncharacterized TMEM176 homologue of 326 aas and an apparent 4 TMSs in a 3 + 1 TMS arrangement with a C-terminal annexin domain (see TC# 1.A.31).
  Example: UP of Branchiostoma floridae (Florida lancelet) (Amphioxus)
  Protein: C3ZEE2 - Uncharacterized protein - Branchiostoma floridae (Florida lancelet) - 4 TMS

1.A.37.8.5  
  Protein: XP_027868562.1 - uncharacterized protein LOC114141881 isoform X2 - Xiphophorus couchianus - 5 TMS